dome
Organism: Drosophila melanogaster
Protein name: Cytokine receptor

Ligands in cell-cell communication lists:
- upd1: listed by FlyPhoneDB, FlyPhoneDB2; JAK/STAT signaling pathway; high rank; annotation
- upd2: listed by FlyPhoneDB, FlyPhoneDB2; JAK/STAT signaling pathway; high rank; annotation
- upd3: listed by FlyPhoneDB, FlyPhoneDB2; JAK/STAT signaling pathway; high rank; annotation
- BthD (Selenoprotein BthD): listed by FlyPhoneDB2; other; low rank; prediction
- Npc2a (NPC intracellular cholesterol transporter 2 homolog a): listed by FlyPhoneDB2; other; low rank; prediction
- TotA (Protein Turandot A): listed by FlyPhoneDB2; other; low rank; prediction